STE11 (SGD:S000004354)
Organism: Saccharomyces cerevisiae S288C
Type: Gene Ontology causal activity model

Annotated activities:
- STE11 has MAP kinase kinase kinase activity [direct assay: PMID 8159759]
- STE11 has SAM domain binding [direct assay: PMID 16337230]
- STE11 acts in p38MAPK cascade (input HOG1) [mutant phenotype: PMID 9180081]
- STE11 acts in cell integrity MAPK cascade [genetic interaction: PMID 10880465]
- STE11 acts in osmosensory signaling pathway via Sho1 osmosensor (part of cellular hyperosmotic response) [genetic interaction: PMID 9180081]
- STE11 acts in invasive growth in response to glucose limitation [mutant phenotype: PMID 8001818]
- STE11 acts in pheromone response MAPK cascade [genetic interaction, mutant phenotype: PMID 8455599]
- STE11 acts in p38MAPK cascade (input PBS2) [genetic interaction: PMID 9180081]
- STE11 acts in pseudohyphal growth [mutant phenotype: PMID 8259520]
- STE11 acts in signal transduction involved in filamentous growth [mutant phenotype: PMID 8259520]
- STE11 has protein kinase activity [high throughput direct assay: PMID 16319894]
Other statements:
- STE11 (located in cytoplasm) [direct assay: PMID 9755161]